Mael (MGI:MGI:2138453)
GO-CAM causal activity model. Organism: Mus musculus.

Annotated activities:
- Mael acts causally upstream of or within male meiotic nuclear division (occurs in spermatocyte) [PMID 18694567]
- Mael acts causally upstream of or within spermatogenesis [PMID 18694567]
- Mael acts causally upstream of or within fertilization [PMID 18694567]
- Mael acts causally upstream of or within DNA damage response [PMID 18694567]
- Mael acts causally upstream of or within intrinsic apoptotic signaling pathway in response to DNA damage [PMID 18694567]
- Mael acts causally upstream of or within homologous chromosome pairing at meiosis (occurs in spermatocyte) [PMID 18694567]
- Mael acts causally upstream of or within negative regulation of apoptotic process [PMID 18694567]
- Mael acts causally upstream of or within negative regulation of gene expression [PMID 18694567]
- Mael acts causally upstream of or within regulation of organ growth [PMID 18694567]
- Mael acts causally upstream of or within homologous chromosome pairing at meiosis [PMID 18694567]
- Mael acts causally upstream of or within negative regulation of transcription by RNA polymerase II (occurs in testis) [PMID 18694567]
- Mael acts causally upstream of or within cell morphogenesis [PMID 18694567]
- Mael has protein binding; input Tdrd1; occurs in testis [PMID 16787967]
- Mael has protein binding; input Piwil1; occurs in testis [PMID 16787967]
- Mael has protein binding; input Ranbp9; occurs in testis [PMID 16787967]
- Mael has protein binding; input Tdrd7; occurs in testis [PMID 16787967]
- Mael has protein binding; input Smarcb1; occurs in testis [PMID 16787967]
- Mael has protein binding; input Ddx4; occurs in testis [PMID 16787967]
- Mael has protein binding; input Piwil2; occurs in testis [PMID 16787967]
- Mael has protein binding; input Sin3b; occurs in testis [PMID 16787967]
Other statements:
- Mael (located in P granule (part of spermatocyte)) [PMID 18694567]
- Mael (located in P granule (part of testis)) [PMID 16787967]
- Mael (located in autosome) [PMID 16787967]
- Mael (located in chromatin) [PMID 16787967]
- Mael (located in chromatoid body) [PMID 16787967]
- Mael (located in cytoplasm (part of spermatid; part of testis)) [PMID 16787967]
- Mael (located in cytoplasm (part of spermatocyte)) [PMID 18694567]
- Mael (located in cytoplasm (part of testis; part of spermatocyte)) [PMID 16787967]
- Mael (located in nucleus (part of spermatid)) [PMID 18694567]
- Mael (located in nucleus (part of testis; part of spermatocyte)) [PMID 16787967]
- Mael (located in perinuclear region of cytoplasm (part of spermatocyte)) [PMID 18694567]